Kif22 (MGI:MGI:109233)
GO-CAM causal activity model. Organism: Mus musculus.

Other statements:
- Kif22 (located in chromatin) [PMID 11884614]
- Kif22 (located in spindle) [PMID 11884614]